Reaction: 2 an oxidized b-type cytochrome + 1-(9Z,12Z-octadecadienoyl)-2-(9Z,12Z,15Z-octadecatrienoyl)-sn-glycero-3-phosphocholine + 2 H2O = 2 a reduced b-type cytochrome + O2 + 1-(9Z-octadecaenoyl)-2-(9Z,12Z,15Z-octadecatrienoyl)-sn-glycero-3-phosphocholine
Not balanced or not checked.
Compounds:
- an oxidized b-type cytochrome (MNXM726594; metacycM:Cytochromes-B-Oxidized), C34H30FeN4O4*, charge -1, SMILES [*][Fe-]123N4C5=CC6=[N+]1C(=CC1=C(C=C)C(C)=C(C=C7C(C)=C(CCC(=O)[O-])C(=[N+]72)C=C4C(CCC(=O)[O-])=C5C)N13)C(C)=C6C=C
- 1-(9Z,12Z-octadecadienoyl)-2-(9Z,12Z,15Z-octadecatrienoyl)-sn-glycero-3-phosphocholine (MNXM7978; chebi:89577), C44H78NO8P, charge 0, SMILES CC/C=C\C/C=C\C/C=C\CCCCCCCC(=O)O[C@H](COC(=O)CCCCCCC/C=C\C/C=C\CCCCC)COP(=O)([O-])OCC[N+](C)(C)C
- H2O (WATER; mnx:WATER), H2O, charge 0, SMILES [H]O[H]
- a reduced b-type cytochrome (MNXM726611; metacycM:Cytochromes-B-Reduced), C34H30FeN4O4*, charge -2, SMILES [*][Fe-2]123N4C5=CC6=[N+]1C(=CC1=C(C=C)C(C)=C(C=C7C(C)=C(CCC(=O)[O-])C(=[N+]72)C=C4C(CCC(=O)[O-])=C5C)N13)C(C)=C6C=C
- O2 (MNXM735438; chebi:15379), O2, charge 0, SMILES O=O
- 1-(9Z-octadecaenoyl)-2-(9Z,12Z,15Z-octadecatrienoyl)-sn-glycero-3-phosphocholine (MNXM9560; chebi:86133), C44H80NO8P, charge 0, SMILES CC/C=C\C/C=C\C/C=C\CCCCCCCC(=O)O[C@H](COC(=O)CCCCCCC/C=C\CCCCCCCC)COP(=O)([O-])OCC[N+](C)(C)C

The same reaction in each source database:
- MetaCyc: phosphatidylcholine (1-18:1-2-18:3) + dioxygen + 2 a ferrocytochrome b5 + 2 H+ => 1-linoleoyl-2-alpha-linolenoyl-phosphatidylcholine + 2 H2O + 2 a ferricytochrome b5

Names: acyl-lipid omega-6 desaturase (cytochrome b5)
EC numbers: 1.14.19.22 (acyl-lipid omega-6 desaturase (cytochrome b5))
Source identifiers: MetaCyc RXN-8324
MetaNetX MNXR122260
